A3galt2 (MGI:MGI:2685279)
Organism: Mus musculus
Type: Gene Ontology causal activity model

Annotated activities:
- A3galt2 has alpha-1,3-galactosyltransferase activity; occurs in thymus [genetic interaction: PMID 22875802]
- A3galt2 has alpha-1,3-galactosyltransferase activity [sequence orthology: GO_REF:0000008]
- A3galt2 acts causally upstream of or within glycosphingolipid biosynthetic process (occurs in thymus) [genetic interaction: PMID 22875802]
- A3galt2 acts causally upstream of or within glycosphingolipid biosynthetic process [sequence orthology: GO_REF:0000008]